EC 1.13.11.39: biphenyl-2,3-diol 1,2-dioxygenase (BRENDA) (part 3 of 4)

Protein in Delftia acidovorans: Q8KRD4 [Lee 2016]
Natural substrates and products in Delftia acidovorans: biphenyl-2,3-diol + O2 -> 2-hydroxy-6-oxo-6-phenylhexa-2,4-dienoate [Lee 2016]
Substrates and products in Delftia acidovorans: 3-methylcatechol + O2 -> 2-hydroxy-6-oxohepta-2,4-dienoate [Lee 2016]; catechol + O2 -> 2-hydroxymuconate semialdehyde [Lee 2016]; 4-methylcatechol is a poor substrate for the enzyme [Lee 2016]
Metals and ions in Delftia acidovorans: Fe2+ (required) [Lee 2016]
KM in Delftia acidovorans: Michaelis-Menten constants derived from LineweaverBurk plots [Lee 2016]; 0.0117 mM for biphenyl-2,3-diol (pH 9.0, 25°C, recombinant His-tagged enzyme) [Lee 2016]; 0.024 mM for 3-methylcatechol (pH 9.0, 25°C, recombinant His-tagged enzyme) [Lee 2016]; 0.625 mM for catechol (pH 9.0, 25°C, recombinant His-tagged enzyme) [Lee 2016]
Function in Delftia acidovorans: metabolism (2,3-dihydroxybiphenyl 1,2-dioxygenase is an extradiol-type dioxygenase involved in third step of biphenyl degradation pathway) [Lee 2016]
Subunits in Delftia acidovorans: oligomer (x * 33000, recombinant His-tagged enzyme, SDS-PAGE, x * 34285, His-tagged enzyme, sequence calculation) [Lee 2016]
Molecular weight in Delftia acidovorans: 170000 Da (gel filtration, recombinant His-tagged enzyme) [Lee 2016]
pH optimum in Delftia acidovorans: 9 [Lee 2016]
Temperature optimum in Delftia acidovorans: 25 °C (assay at) [Lee 2016]
pH stability in Delftia acidovorans: 4.5-9 (purified recombinant His-tagged enzyme, stability range of alpha-helical folding structured enzyme, inactive unfolded enzyme at pH 2.5and pH 12.0, most stable at pH 8.0. At pH 7.5 stable for 24 h) [Lee 2016]
Thermal stability in Delftia acidovorans: 40 °C (purified recombinant His-tagged enzyme, stable up to for 24 h) [Lee 2016]
Cloning in Delftia acidovorans: gene bphC, recombinant expression of His-tagged enzyme in Escherichia coli strain SG13009 [Lee 2016]
Purification in Delftia acidovorans: recombinant His-tagged enzyme from Escherichia coli strain SG13009 by nickel affinity chromatography [Lee 2016]
Names used in Delftia acidovorans: 2,3-DBDO [Lee 2016]; 2,3-dihydroxybiphenyl 1,2-dioxygenase [Lee 2016]; BphC [Lee 2016]

Protein in Rhodococcus sp.: bphC (Q53126) (strain RDC1 derived from strain RHA1, bphC gene mutant) [Hauschild 1996]; bphC (Q53126) [Khan 1996]
Natural substrates and products in Rhodococcus sp.: biphenyl-2,3-diol + O2 -> 2-hydroxy-6-oxo-6-phenylhexa-2,4-dienoate + H2O [Hauschild 1996, Khan 1996]
Substrates and products in Rhodococcus sp.: 3-chlorocatechol + O2 -> 3-chloro-2-hydroxymuconic semialdehyde + H2O (BphC from strain RHA1 weak relative activity) [Hauschild 1996]; 3-chlorocatechol + O2 -> 3-chloro-2-hydroxymuconic semialdehyde + H2O (Etbc from strain RDC1) [Hauschild 1996]; 3-methylcatechol + O2 -> 2-hydroxy-6-oxohepta-2,4-dienoate (strain RHA1) [Hauschild 1996]; 4-methylcatechol + O2 -> 2-hydroxy-4-methyl-6-oxohexa-2,4-dienoate (strain RHA1) [Hauschild 1996]; catechol + O2 -> ? (strain RHA1) [Hauschild 1996]; 3-methylcatechol + O2 -> 2-hydroxy-6-oxohepta-2,4-dienoate [Khan 1996]; catechol + O2 -> ? [Khan 1996]
Specific activity in Rhodococcus sp.: 22.2 µmol/min/mg [Hauschild 1996]
Subunits in Rhodococcus sp.: octamer (8 * 34000, SDS-PAGE) [Hauschild 1996]
Molecular weight in Rhodococcus sp.: 34000 Da (8 * 34000, SDS-PAGE) [Hauschild 1996]; 300000 Da (gel filtration) [Hauschild 1996]
pH stability in Rhodococcus sp.: 8.5 (stable at) [Hauschild 1996]
Cloning in Rhodococcus sp.: etbC gene successfully cloned from RCD1 chromosomal DNA [Hauschild 1996]
Purification in Rhodococcus sp.: strain RDC1, bphC gene mutant [Hauschild 1996]
Names used in Rhodococcus sp.: 2,3-DHBD [Hauschild 1996]; EtbC (strain RDC1, bphC gene mutant) [Hauschild 1996]; EtbC [Hauschild 1996]

Protein in Paraburkholderia xenovorans: studied in [Vezina 2007, Shi 2014]
Natural substrates and products in Paraburkholderia xenovorans: biphenyl-2,3-diol + O2 -> 2-hydroxy-6-oxo-6-phenylhexa-2,4-dienoate [Shi 2014]
Substrates and products in Paraburkholderia xenovorans: 2,2',3,3'-tetrachlorobiphenyl + O2 -> ? [Vezina 2007]; 2,2'-dichlorobiphenyl + O2 -> cis-5,6-dihydro-5,6-dihydroxy-2,2'-dichlorobiphenyl [Vezina 2007]; 2,3-dihydroxybiphenyl + O2 => 2-hydroxy-6-oxo-6-phenylhexa-2,4-dienoate + H2O [Vezina 2007]; cis-5,6-dihydro-5,6-dihydroxy-2,2'-dichlorobiphenyl + O2 -> ? [Vezina 2007]; 3-methylcatechol + O2 -> 2-hydroxy-6-oxohepta-2,4-dienoate [Shi 2014]; 4-methylcatechol + O2 -> 2-hydroxy-4-methyl-6-oxohexa-2,4-dienoate (low activity) [Shi 2014]; multistep conversion system composed of Pseudomonas sp. phenol hydroxylase (PHIND) and Burkholderia xenovorans 2,3-dihydroxy-biphenyl 1,2-dioxygenase (BphCLA-4) from is used to synthesize methylcatechols and semialdehydes from o- and m-cresol, substrate specificity and molecular docking, product identification by HPLC-MS, overview [Shi 2014]
Function in Paraburkholderia xenovorans: enzyme structure homology modeling, overview [Shi 2014]
pH optimum in Paraburkholderia xenovorans: 8 [Shi 2014]
pH range in Paraburkholderia xenovorans: 5-10 (over 60% at pH 6.0 and 9.0, and less than 50% catalytic efficiency at pH 5.0 and 10.0, strain BphCLA-4) [Shi 2014]
Cloning in Paraburkholderia xenovorans: expressed in Escherichia coli strains DH11S and C41(DE3) [Vezina 2007]; gene bphC, recombinant expression in Escherichia coli [Shi 2014]
Application in Paraburkholderia xenovorans: synthesis (a multistep conversion system composed of Pseudomonas sp. phenol hydroxylase (PHIND) and Burkholderia xenovorans 2,3-dihydroxy-biphenyl 1,2-dioxygenase (BphCLA-4) from is used to synthesize methylcatechols and semialdehydes from o- and m-cresol) [Shi 2014]
Names used in Paraburkholderia xenovorans: 2,3-dihydroxybiphenyl dioxygenase [Vezina 2007]; BphC [Vezina 2007]; 2,3-dihydroxy-biphenyl 1,2-dioxygenase [Shi 2014]; BphCLA-4 [Shi 2014]

Protein in Pseudomonas resinovorans: studied in [Iwata 2003]
Substrates and products in Pseudomonas resinovorans: 2'-aminobiphenyl-2,3-diol + O2 -> (2E,4E)-6-(2-aminophenyl)-2-hydroxy-6-oxohexa-2,4-dienoate + H+ [Iwata 2003]
KM in Pseudomonas resinovorans: 0.014 mM for 2'-aminobiphenyl-2,3-diol (pH 7.5, 25°C) [Iwata 2003]
kcat/KM in Pseudomonas resinovorans: 250 mM-1 s-1 for 2'-aminobiphenyl-2,3-diol (pH 7.5, 25°C) [Iwata 2003]
Subunits in Pseudomonas resinovorans: heterotetramer (alpha2beta2, 2 * 10000 CarBa, 2 * 29000 CarBb, determination by SDS-PAGE) [Iwata 2003]
Molecular weight in Pseudomonas resinovorans: 10000 Da (alpha2beta2, 2 * 10000 CarBa, 2 * 29000 CarBb, determination by SDS-PAGE) [Iwata 2003]; 29000 Da (alpha2beta2, 2 * 10000 CarBa, 2 * 29000 CarBb, determination by SDS-PAGE) [Iwata 2003]; 78000 Da (heterotetramer, gel-filtration chromatography) [Iwata 2003]
pH optimum in Pseudomonas resinovorans: 8.5 [Iwata 2003]
pH range in Pseudomonas resinovorans: 7-9 [Iwata 2003]
Temperature optimum in Pseudomonas resinovorans: 35 °C [Iwata 2003]
Thermal stability in Pseudomonas resinovorans: 50 °C (30 min full activity) [Iwata 2003]; 60 °C (30 min, enzyme retains 30% activity) [Iwata 2003]; 70 °C (30 min, enzyme completely inactivated) [Iwata 2003]
Cloning in Pseudomonas resinovorans: CarBaBb gene from Pseudomonas resinovorans strain CA10 expressed by expression vector pUCA503 in Escherichia coli BL21(DE3) [Iwata 2003]
Names used in Pseudomonas resinovorans: 2'-aminobiphenyl-2,3-diol 1,2-dioxygenase [Iwata 2003]; CarB [Iwata 2003]; CarBaBb [Iwata 2003]

Protein in Dyella ginsengisoli LA-4: bphC (A9QT35) (LA-4) [Li 2009]; studied in [Qu 2013, Qu 2014]; gene bphC [Zhang 2011]
Natural substrates and products in Dyella ginsengisoli LA-4: biphenyl-2,3-diol + O2 -> 2-hydroxy-6-oxo-6-phenylhexa-2,4-dienoate [Qu 2013, Qu 2014]
Substrates and products in Dyella ginsengisoli LA-4: 2,3-dihydroxybiphenyl + O2 -> 2-hydroxy-6-oxo-6-phenylhexa-2,4-dienoate + H2O (best substrate) [Li 2009]; 3-methylcatechol + O2 -> 2-hydroxy-6-oxohepta-2,4-dienoate [Li 2009, Qu 2014]; 4-chlorocatechol + O2 -> 4-chloro-2-hydroxy-6-oxohexa-2,4-dienoate [Li 2009]; 4-methylcatechol + O2 -> 2-hydroxy-4-methyl-6-oxohexa-2,4-dienoate [Li 2009]; catechol + O2 -> ? [Li 2009]; 3-methylcatechol + O2 -> ? [Zhang 2011]; 4-methylcatechol + O2 -> ? [Zhang 2011]; catechol + O2 -> cis,cis-muconate [Zhang 2011]; catechol + O2 -> 2-hydroxymuconate semialdehyde [Qu 2014]

Protein in Pseudomonas stutzeri: ATCC 31258 [Larentis 2006]
Substrates and products in Pseudomonas stutzeri: 2'-aminobiphenyl-2,3-diol + O2 -> ? [Larentis 2006]; 2,2',3-trihydroxybiphenyl + O2 -> ? [Larentis 2006]; 2,3-dihydroxybiphenyl + O2 -> 2-hydroxy-6-oxo-6-phenylhexa-2,4-dienoate + H2O [Larentis 2006]; no activity for protocatechuate [Larentis 2006]
Metals and ions in Pseudomonas stutzeri: Fe2+ (Fe2+-dependent enzyme) [Larentis 2006]
Subunits in Pseudomonas stutzeri: heterotetramer (alpha2beta2 heterotetramer) [Larentis 2006]
Cloning in Pseudomonas stutzeri: expressed in Escherichia coli strain BL21-SI [Larentis 2006]
Purification in Pseudomonas stutzeri: nickel nitrilotriacetate resin column chromatography [Larentis 2006]
Names used in Pseudomonas stutzeri: 2-aminobiphenyl-2,3-diol-1,2-dioxygenase [Larentis 2006]; CarB [Larentis 2006]

Protein in Rhodococcus rhodochrous: studied in [Xiong 2011]
Substrates and products in Rhodococcus rhodochrous: biphenyl-2,3-diol + O2 -> 2-hydroxy-6-oxo-6-phenylhexa-2,4-dienoate + H2O [Xiong 2011]
Function in Rhodococcus rhodochrous: metabolism (the 2,3-DHBP dioxygenase is a key enzyme in the polychlorinated biphenyl degradation pathway) [Xiong 2011]
Subunits in Rhodococcus rhodochrous: x * 32000, SDS-PAGE [Xiong 2011]
Molecular weight in Rhodococcus rhodochrous: 32000 Da (x * 32000, SDS-PAGE) [Xiong 2011]
pH optimum in Rhodococcus rhodochrous: 8 (optimum pH 8.0 at 30°C) [Xiong 2011]
Temperature optimum in Rhodococcus rhodochrous: 40 °C (optimum temperature is 40°C at pH 8.0) [Xiong 2011]
Cloning in Rhodococcus rhodochrous: expressed in Escherichia coli BL21(DE3) cellsand Pseudomonas putida strain EG11 [Xiong 2011]
Names used in Rhodococcus rhodochrous: 2,3-DHBP dioxygenase [Xiong 2011]; 2,3-dihydroxybiphenyl-1,2-dioxygenase [Xiong 2011]; RrbphCI [Xiong 2011]

Protein in Burkholderia cepacia LB400: studied in [Seeger 2001, Vaillancourt 1998, Vaillancourt 2002]
Natural substrates and products in Burkholderia cepacia LB400: biphenyl-2,3-diol + O2 -> 2-hydroxy-6-oxo-6-phenylhexa-2,4-dienoate + H2O [Seeger 2001, Vaillancourt 1998, Vaillancourt 2002]
Substrates and products in Burkholderia cepacia LB400: 2,2'-dibromobiphenyl + O2 -> ? [Seeger 2001]; 2,2'-difluorobiphenyl + O2 -> ? [Seeger 2001]; 2,2'-dihydroxybiphenyl + O2 -> 6-(2-hydroxyphenyl)-6-oxohexa-2,4-dienoate [Seeger 2001]; 2,2'-dinitrobiphenyl + O2 -> ? [Seeger 2001]; 3-ethylcatechol + O2 -> 2-hydroxy-7-methyl-6-oxoocta-2,4-dienoate [Vaillancourt 1998]; 3-methylcatechol + O2 -> 2-hydroxy-6-oxohepta-2,4-dienoate [Vaillancourt 1998, Vaillancourt 2002]; catechol + O2 -> ? [Vaillancourt 1998, Vaillancourt 2002]; 3-chlorocatechol + O2 -> 3-chloro-2-hydroxymuconic semialdehyde + H2O [Vaillancourt 2002]

Protein in Pseudomonas aeruginosa: studied in [Khan 1988, Kim 1995, Lloyd-Jones 1995, Hauschild 1996, Khan 1996, Khan 1997]; strain isolated from soils exposed to heat transfer fluid of thermo-solar plants or from rhizospheric soils of plants growing near a thermo-solar plant [Blanco-Moreno 2017]
Natural substrates and products in Pseudomonas aeruginosa: biphenyl-2,3-diol + O2 -> 2-hydroxy-6-oxo-6-phenylhexa-2,4-dienoate + H2O [Kim 1995, Lloyd-Jones 1995, Hauschild 1996, Khan 1996, Khan 1997]
Substrates and products in Pseudomonas aeruginosa: biphenyl-2,3-diol + O2 -> 2-hydroxy-6-oxo-6-phenylhexa-2,4-dienoate + H2O [Khan 1988]; 2,3-dihydroxybiphenyl + O2 -> 2-hydroxy-6-oxo-6-phenylhexa-2,4-dienoate [Blanco-Moreno 2017]
Function in Pseudomonas aeruginosa: physiological function (the strain is able to consume diphenyl ether and biphenyl from heat transfer fluid of thermo-solar plants (about 90% of total heat transfer fluid consumed after 1 day). The strain almost completely degrades 2,000 ppm heat transfer fluid after 5-day culture, and tolerates and grows in the presence of 150,000 ppm heat transfer fluid. When either biphenyl or diphenyl ether is used as sole carbon source, degradation is also effective) [Blanco-Moreno 2017]
Cloning in Pseudomonas aeruginosa: bphC gene cloned [Khan 1988, Kim 1995, Khan 1997]
Application in Pseudomonas aeruginosa: degradation (the strain is able to consume diphenyl ether and biphenyl from heat transfer fluid of thermo-solar plants (about 90% of total heat transfer fluid consumed after 1 day). The strain almost completely degrades 2,000 ppm heat transfer fluid after 5-day culture, and tolerates and grows in the presence of 150,000 ppm heat transfer fluid. When either biphenyl or diphenyl ether is used as sole carbon source, degradation is also effective) [Blanco-Moreno 2017]
Names used in Pseudomonas aeruginosa: 2,3-dihydroxybiphenyl dioxygenase [Blanco-Moreno 2017]; BphC [Blanco-Moreno 2017]

Protein in Sphingobium yanoikuyae: formerly Pseudomonas paucimobilis strain Q1; strain B1, formerly Beijerincka sp. wild-type strain B1 [Kim 1995, Khan 1996]; formerly Pseudomonas paucimobilis strain Q1 [Lloyd-Jones 1995, Hauschild 1996, Khan 1997]; studied in [Kim 1999]
Natural substrates and products in Sphingobium yanoikuyae: biphenyl-2,3-diol + O2 -> 2-hydroxy-6-oxo-6-phenylhexa-2,4-dienoate + H2O [Kim 1995, Lloyd-Jones 1995, Hauschild 1996, Khan 1996, Khan 1997, Kim 1999]
Substrates and products in Sphingobium yanoikuyae: 3-methylcatechol + O2 -> 2-hydroxy-6-oxohepta-2,4-dienoate [Kim 1995, Hauschild 1996, Khan 1996, Kim 1999]; 4-chlorocatechol + O2 -> 4-chloro-2-hydroxy-6-oxohexa-2,4-dienoate [Kim 1995, Khan 1997, Kim 1999]; 4-methylcatechol + O2 -> 2-hydroxy-4-methyl-6-oxohexa-2,4-dienoate [Kim 1995, Hauschild 1996, Khan 1997, Kim 1999]; catechol + O2 -> ? [Kim 1995, Hauschild 1996, Khan 1996, Khan 1997, Kim 1999]; 3-chlorocatechol is no substrate [Kim 1995]
Cloning in Sphingobium yanoikuyae: gene bphC for meta-cleavage dioxygenase cloned and sequenced from genomic DNA and expressed in Escherichia coli [Kim 1995, Lloyd-Jones 1995, Kim 1999]

Protein in Bacillus sp. (in: Bacteria) JF8: bphC (Q8GR45) (JF8) [Hatta 2003]; studied in [Senda 2010]; bphC (Q8GR45) (gene BsbphCI) [Bian 2012]
Natural substrates and products in Bacillus sp. (in: Bacteria) JF8: biphenyl-2,3-diol + O2 -> 2-hydroxy-6-oxo-6-phenylhexa-2,4-dienoate [Bian 2012]
Substrates and products in Bacillus sp. (in: Bacteria) JF8: 2,3-dihydroxybiphenyl + O2 -> 2-hydroxy-6-oxo-6-phenylhexa-2,4-dienoate + H2O [Hatta 2003]; 3-methylcatechol + O2 -> ? [Hatta 2003]; 4-chlorocatechol + O2 -> ? [Hatta 2003]; 4-methylcatechol + O2 -> ? [Hatta 2003]; catechol + O2 -> ? [Hatta 2003]; biphenyl-2,3-diol + O2 -> 2-hydroxy-6-oxo-6-phenylhexa-2,4-dienoate + H2O [Senda 2010]

Protein in Rhodococcus globerulus P6: studied in [Seeger 2001, Asturias 1994, Lee 1994, Kim 1995, Hauschild 1996, Kim 1999, Riegert 1999, McKay 2003]
Natural substrates and products in Rhodococcus globerulus P6: biphenyl-2,3-diol + O2 -> 2-hydroxy-6-oxo-6-phenylhexa-2,4-dienoate + H2O [Seeger 2001, Lee 1994, Kim 1995, Hauschild 1996, Kim 1999, Riegert 1999]; biphenyl-2,3-diol + O2 -> 2-hydroxy-6-oxo-6-phenylhexa-2,4-dienoate + H2O (aerobic biphenyl biodegradation pathway) [Asturias 1994]
Substrates and products in Rhodococcus globerulus P6: biphenyl-2,3-diol + O2 -> 2-hydroxy-6-oxo-6-phenylhexa-2,4-dienoate + H2O (ring metacleavage) [Asturias 1994]; 2',3',5'-trichloro-2,3-dihydroxybiphenyl + O2 -> 2-hydroxy-6-oxo-6-(2',3',5'-trichlorophenyl)-hexa-2,4-dienoate + H2O (49% of activity with 2,3-dihydroxybiphenyl) [McKay 2003]; 2',3'-dichloro-2,3-dihydroxybiphenyl + O2 -> 2-hydroxy-6-oxo-6-(2',3'-dichlorophenyl)-hexa-2,4-dienoate + H2O (25% of activity with 2,3-dihydroxybiphenyl) [McKay 2003]; 2',3'-dichloro-2,3-dihydroxybiphenyl + O2 -> 2-hydroxy-6-oxo-6-(2',3'-dichlorophenyl)-hexa-2,4-dienoate + H2O (57% of activity with 2,3-dihydroxybiphenyl) [McKay 2003]; 3-methylcatechol + O2 -> ? [McKay 2003]; catechol + O2 -> ? [McKay 2003]

Protein in Comamonas sp.: SMN4 [Lee 2003]
Substrates and products in Comamonas sp.: 2,3-dihydroxybiphenyl + O2 -> 2-hydroxy-6-oxo-6-phenylhexa-2,4-dienoate + H2O [Lee 2003]; 3-methylcatechol + O2 -> ? [Lee 2003]
Subunits in Comamonas sp.: x * 32000, SDS-PAGE [Lee 2003]
Molecular weight in Comamonas sp.: 32000 Da (x * 32000, SDS-PAGE) [Lee 2003]
pH optimum in Comamonas sp.: 9 [Lee 2003]
Temperature optimum in Comamonas sp.: 40 °C [Lee 2003]
pH stability in Comamonas sp.: 8 [Lee 2003]
Thermal stability in Comamonas sp.: 30 °C (no loss of activity after 24 h) [Lee 2003]

Protein in Pseudomonas sp. HA10: studied in [Hassan 2017]
Substrates and products in Pseudomonas sp. HA10: biphenyl-2,3-diol + O2 -> 2-hydroxy-6-oxo-6-phenylhexa-2,4-dienoate [Hassan 2017]; preferred substrates are catechol, reaction of EC 1.13.11.2, and 2,3-dihydroxybiphenyl [Hassan 2017]
Inhibitors (-) in Pseudomonas sp. HA10: 3-chlorocatechol (rapid inactivation) [Hassan 2017]
KM in Pseudomonas sp. HA10: 0.0015 mM for biphenyl-2,3-diol (pH not specified in the publication, temperature not specified in the publication) [Hassan 2017]
kcat in Pseudomonas sp. HA10: 250 s-1 for biphenyl-2,3-diol (pH not specified in the publication, temperature not specified in the publication) [Hassan 2017]
Function in Pseudomonas sp. HA10: physiological function (strain is able to degrade a solution containing benzene, toluene, ethylbenzene, and xylene at 7% NaCl (w/v) and pH 9) [Hassan 2017]
Subunits in Pseudomonas sp. HA10: x * 35000, SDS-PAGE [Hassan 2017]
Application in Pseudomonas sp. HA10: degradation (strain is able to degrade a solution containing benzene, toluene, ethylbenzene, and xylene at 7% NaCl (w/v) and pH 9) [Hassan 2017]

Protein in Pseudomonas cruciviae: studied in [Ishigooka 1986]
Natural substrates and products in Pseudomonas cruciviae: biphenyl-2,3-diol + O2 -> 2-hydroxy-6-oxo-6-phenylhexa-2,4-dienoate + H2O (relative activity 100%) [Ishigooka 1986]
Substrates and products in Pseudomonas cruciviae: 3-isoporopylcatechol + O2 -> 2-hydroxy-7-methyl-6-oxo-octa-2,4-dienoate + ? (relative activity 179%) [Ishigooka 1986]; 3-methoxycatechol + O2 -> 2-hydroxy-3-methoxy-6-oxohexa-2,4-dienoate (relative activity 13%) [Ishigooka 1986]; 3-methylcatechol + O2 -> 2-hydroxy-6-oxohepta-2,4-dienoate (relative activity 93%) [Ishigooka 1986]; catechol + O2 -> ? (relative activity 7%) [Ishigooka 1986]; 4-methylcatechol, protocatechuic acid, 3,4-dihydroxyphenylacetic acid, gentisic acid and homogentisic acid are no substrates [Ishigooka 1986]
Purification in Pseudomonas cruciviae: partial [Ishigooka 1986]

Protein in Pseudomonas oleovorans KF707: studied in [Furukawa 1987a, Lee 1994, Hauschild 1996, Khan 1996, Imbeault 2000, Ohnishi 2004]
Natural substrates and products in Pseudomonas oleovorans KF707: biphenyl-2,3-diol + O2 -> 2-hydroxy-6-oxo-6-phenylhexa-2,4-dienoate + H2O [Furukawa 1987a, Lee 1994, Hauschild 1996, Khan 1996, Imbeault 2000]
Substrates and products in Pseudomonas oleovorans KF707: biphenyl-2,3-diol + O2 -> 2-hydroxy-6-oxo-6-phenylhexa-2,4-dienoate + H2O (ring metacleavage) [Furukawa 1987a]; 3-methylcatechol + O2 -> 2-hydroxy-6-oxohepta-2,4-dienoate [Lee 1994, Hauschild 1996, Khan 1996]; 4-chlorocatechol + O2 -> 4-chloro-2-hydroxy-6-oxohexa-2,4-dienoate [Lee 1994]; 4-methylcatechol + O2 -> 2-hydroxy-4-methyl-6-oxohexa-2,4-dienoate [Lee 1994, Hauschild 1996]; catechol + O2 -> ? [Lee 1994, Hauschild 1996, Khan 1996]; 2,3-dihydroxy-3'-chlorobiphenyl + O2 -> 2-hydroxy-6-oxo-6-(3'-chlorophenyl)-hexa-2,4-dienoate + H2O [Ohnishi 2004]

Protein in Rhodococcus sp. RHA1: bphC (Q53126) [Hauschild 1996, Khan 1996]
Natural substrates and products in Rhodococcus sp. RHA1: biphenyl-2,3-diol + O2 -> 2-hydroxy-6-oxo-6-phenylhexa-2,4-dienoate + H2O [Hauschild 1996, Khan 1996]
Substrates and products in Rhodococcus sp. RHA1: 3-chlorocatechol + O2 -> 3-chloro-2-hydroxymuconic semialdehyde + H2O (BphC from strain RHA1 weak relative activity) [Hauschild 1996]; 3-methylcatechol + O2 -> 2-hydroxy-6-oxohepta-2,4-dienoate (strain RHA1) [Hauschild 1996]; 4-methylcatechol + O2 -> 2-hydroxy-4-methyl-6-oxohexa-2,4-dienoate (strain RHA1) [Hauschild 1996]; catechol + O2 -> ? (strain RHA1) [Hauschild 1996]; 3-methylcatechol + O2 -> 2-hydroxy-6-oxohepta-2,4-dienoate [Khan 1996]; catechol + O2 -> ? [Khan 1996]

Protein in Pseudomonas putida OU83: bphC (Q52032) [Khan 1988, Lee 1994, Khan 1996]
Natural substrates and products in Pseudomonas putida OU83: biphenyl-2,3-diol + O2 -> 2-hydroxy-6-oxo-6-phenylhexa-2,4-dienoate + H2O [Lee 1994, Khan 1996]
Substrates and products in Pseudomonas putida OU83: 4-chlorocatechol + O2 -> 4-chloro-2-hydroxy-6-oxohexa-2,4-dienoate [Khan 1988, Lee 1994]; 4-methylcatechol + O2 -> 2-hydroxy-4-methyl-6-oxohexa-2,4-dienoate [Khan 1988, Lee 1994]; biphenyl-2,3-diol + O2 -> 2-hydroxy-6-oxo-6-phenylhexa-2,4-dienoate + H2O [Khan 1988]; catechol + O2 -> ? [Khan 1988, Lee 1994, Khan 1996]; 4-chloro-2,3-dihydroxybiphenyl + O2 -> 3-chloro-2-hydroxy-6-oxo-6-phenylhexa-2,4-dienoate [Khan 1996]

Protein in Pseudomonas putida KF715: studied in [Hayase 1990, Lee 1994, Hauschild 1996, Khan 1996]
Natural substrates and products in Pseudomonas putida KF715: biphenyl-2,3-diol + O2 -> 2-hydroxy-6-oxo-6-phenylhexa-2,4-dienoate + H2O [Hayase 1990, Lee 1994, Hauschild 1996, Khan 1996]
Substrates and products in Pseudomonas putida KF715: 3-methylcatechol + O2 -> 2-hydroxy-6-oxohepta-2,4-dienoate (strain OU83) [Lee 1994]; catechol + O2 -> ? [Lee 1994, Hauschild 1996, Khan 1996]; 3-methylcatechol + O2 -> 2-hydroxy-6-oxohepta-2,4-dienoate [Hauschild 1996, Khan 1996]; 3,4-dihydroxybiphenyl is no substrate [Khan 1996]

Protein in Pseudomonas sp. DJ-12: studied in [Lee 1994]
Natural substrates and products in Pseudomonas sp. DJ-12: biphenyl-2,3-diol + O2 -> 2-hydroxy-6-oxo-6-phenylhexa-2,4-dienoate + H2O [Lee 1994]
Substrates and products in Pseudomonas sp. DJ-12: 3-methylcatechol + O2 -> 2-hydroxy-6-oxohepta-2,4-dienoate (strain DJ-12) [Lee 1994]; 4-chlorocatechol + O2 -> 4-chloro-2-hydroxy-6-oxohexa-2,4-dienoate (strain KKS102) [Lee 1994]; 4-methylcatechol + O2 -> 2-hydroxy-4-methyl-6-oxohexa-2,4-dienoate (strain KKS102) [Lee 1994]; catechol + O2 -> ? (strain KKS102) [Lee 1994]

Protein in Pseudomonas sp. DJ77: studied in [Kim 1999]
Natural substrates and products in Pseudomonas sp. DJ77: biphenyl-2,3-diol + O2 -> 2-hydroxy-6-oxo-6-phenylhexa-2,4-dienoate + H2O [Kim 1999]
Substrates and products in Pseudomonas sp. DJ77: 3-methylcatechol + O2 -> 2-hydroxy-6-oxohepta-2,4-dienoate (strain DJ77) [Kim 1999]; 4-chlorocatechol + O2 -> 4-chloro-2-hydroxy-6-oxohexa-2,4-dienoate (strain DJ77) [Kim 1999]; 4-methylcatechol + O2 -> 2-hydroxy-4-methyl-6-oxohexa-2,4-dienoate (strain DJ77) [Kim 1999]; catechol + O2 -> ? [Kim 1999]

Protein in Sphingobium yanoikuyae Q1: studied in [Kim 1999]
Natural substrates and products in Sphingobium yanoikuyae Q1: biphenyl-2,3-diol + O2 -> 2-hydroxy-6-oxo-6-phenylhexa-2,4-dienoate + H2O [Kim 1999]
Substrates and products in Sphingobium yanoikuyae Q1: 3-methylcatechol + O2 -> 2-hydroxy-6-oxohepta-2,4-dienoate [Kim 1999]; 4-chlorocatechol + O2 -> 4-chloro-2-hydroxy-6-oxohexa-2,4-dienoate [Kim 1999]; 4-methylcatechol + O2 -> 2-hydroxy-4-methyl-6-oxohexa-2,4-dienoate [Kim 1999]; catechol + O2 -> ? [Kim 1999]

Protein in Sphingomonas sp. BN6: studied in [Riegert 1999]
Natural substrates and products in Sphingomonas sp. BN6: biphenyl-2,3-diol + O2 -> 2-hydroxy-6-oxo-6-phenylhexa-2,4-dienoate + H2O [Riegert 1999]
Substrates and products in Sphingomonas sp. BN6: 3,5-dichlorocatechol + O2 -> 3,5-dichloro-2-hydroxy-6-oxohexa-2,4-dienoate [Riegert 1999]; 3-chlorocatechol + O2 -> 3-chloro-2-hydroxymuconic semialdehyde + H2O [Riegert 1999]; 3-methylcatechol + O2 -> 2-hydroxy-6-oxohepta-2,4-dienoate [Riegert 1999]; catechol + O2 <=> cis,cis-muconate [Riegert 1999]

References:
[Seeger 2001] Seeger, M.; Camara, B.; Hofer, B. Dehalogenation, denitration, dehydroxylation, and angular attack on substituted biphenyls and related compounds by a biphenyl dioxygenase (2001), J. Bacteriol., 183, 3548-3555.
[Ishigooka 1986] Ishigooka, H.; Yoshida, Y.; Omori, T.; Minoda, Y. Enzymatic dioxygenation of biphenyl-2,3-diol and 3-isopropylcatechol (1986), Agric. Biol. Chem., 50, 1045-1046.
[Furukawa 1987a] Furukawa, K.; Arimura, N.; Miyazaki, T. Nucleotide sequence of the 2,3-dihydroxybiphenyl dioxygenase gene of Pseudomonas pseudoalcaligenes (1987), J. Bacteriol., 169, 427-429.
[Khan 1988] Khan, A.; Tewari, R.; Walia, S. Molecular cloning of 3-phenylcatechol dioxygenase involved in the catabolic pathway of chlorinated biphenyl from Pseudomonas putida and its expression in Escherichia coli (1988), Appl. Environ. Microbiol., 54, 2664-2671.
[Hayase 1990] Hayase, N.; Taira, K.; Furukawa, K. Pseudomonas putida KF715 bphABCD operon encoding biphenyl and polychlorinated biphenyl degradation: cloning, analysis, and expression in soil bacteria (1990), J. Bacteriol., 172, 1160-1164.
[Asturias 1994] Asturias, J.A.; Eltis, L.D.; Prucha, M.; Timmis, K.N. Analysis of three 2,3-dihydroxybiphenyl 1,2-dioxygenases found in Rhodococcus globerulus P6. Identification of a new family of extradiol dioxygenases (1994), J. Biol. Chem., 269, 7807-7815.
[Lee 1994] Lee, J.; Sung, T.K.; Moon, J.; Min, K.R.; Kim, C.K.; Kim, Y. Comparison of enzymic and immunochemical properties of 2,3-dihydroxybiphenyl-1,2-dioxygenases from four Pseudomonas strains (1994), FEMS Microbiol. Lett., 120, 355-362.
[Kim 1995] Kim, E.; Zylstra, G.J. Molecular and biochemical characterization of two meta-cleavage dioxygenases involved in biphenyl and m-xylene degradation by Beijerinckia sp. strain B1 (1995), J. Bacteriol., 177, 3095-3103.
[Lloyd-Jones 1995] Lloyd-Jones, G.; Ogden, R.C.; Williams, P.A. Inactivation of 2,3-dihydroxybiphenyl 1,2-dioxygenase from Pseudomonas sp. strain CB406 by 3,4-dihydroxybiphenyl (4-phenylcatechol) (1995), Biodegradation, 6, 11-17.
[Hauschild 1996] Hauschild, J.E.; Masai, E.; Sugiyama, K.; Hatta, T.; Kimbara, K.; Fukuda, M.; Yano, K. Identification of an alternative 2,3-dihydroxybiphenyl 1,2-dioxygenase in Rhodococcus sp. strain RHA1 and cloning of the gene (1996), Appl. Environ. Microbiol., 62, 2940-2946.
[Khan 1996] Khan, A.A.; Wang, R.F.; Nawaz, M.S.; Cao, W.W.; Cerniglia, C.E. Purification of 2,3-dihydroxybiphenyl 1,2-dioxygenase from Pseudomonas putida OU83 and characterization of the gene (bphC) (1996), Appl. Environ. Microbiol., 62, 1825-1830.
[Khan 1997] Khan, A.A.; Nawaz, M.S.; Cerniglia, C.E. Rapid purification of an active recombinant His-tagged 2,3-dihydroxybiphenyl 1,2-dioxygenase from Pseudomonas putida OU83 (1997), FEMS Microbiol. Lett., 152, 23-29.
[Vaillancourt 1998] Vaillancourt, F.H.; Han, S.; Fortin, P.D.; Bolin, J.T.; Eltis, L.D. Molecular basis for the stabilization and inhibition of 2,3-dihydroxybiphenyl 1,2-dioxygenase by t-butanol (1998), J. Biol. Chem., 273, 34887-34895.
[Kim 1999] Kim, S.J.; Shin, H.J.; Park, Y.C.; Kim, Y.; Min, K.H.; Kim, Y.C. The 2,3-dihydroxybiphenyl 1,2-dioxygenase gene (phnQ) of Pseudomonas sp. DJ77: nucleotide sequence, enzyme assay, and comparison with isofunctional dioxygenases (1999), J. Biochem. Mol. Biol., 32, 399-404.
[Riegert 1999] Riegert, U.; Heiss, G.; Kuhm, A.E.; Mueller, C.; Contzen, M.; Knackmuss, H.J.; Stolz, A. Catalytic properties of the 3-chlorocatechol-oxidizing 2,3-dihydroxybiphenyl 1,2-dioxygenase from Sphingomonas sp. strain BN6 (1999), J. Bacteriol., 181, 4812-4817.
[Imbeault 2000] Imbeault, N.Y.; Powlowski, J.B.; Colbert, C.L.; Bolin, J.T.; Eltis, L.D. Steady-state kinetic characterization and crystallization of a polychlorinated biphenyl-transforming dioxygenase (2000), J. Biol. Chem., 275, 12430-12437.
[Vaillancourt 2002] Vaillancourt, F.H.; Labbe, G.; Drouin, N.M.; Fortin, P.D.; Eltis, L.D. The mechanism-based inactivation of 2,3-dihydroxybiphenyl 1,2-dioxygenase by catecholic substrates (2002), J. Biol. Chem., 277, 2019-2027.
[McKay 2003] McKay, D.B.; Prucha, M.; Reineke, W.; Timmis, K.N.; Pieper, D.H. Substrate specificity and expression of three 2,3-dihydroxybiphenyl 1,2-dioxygenases from Rhodococcus globerulus strain P6 (2003), J. Bacteriol., 185, 2944-2951.
[Ohnishi 2004] Ohnishi, K.; Okuta, A.; Ju, J.; Hamada, T.; Misono, H.; Harayama, S. Molecular breeding of 2,3-dihydroxybiphenyl 1,2-dioxygenase for enhanced resistance to 3-chlorocatechol (2004), J. Biochem., 135, 305-317.
[Hatta 2003] Hatta, T.; Mukerjee-Dhar, G.; Damborsky, J.; Kiyohara, H.; Kimbara, K. Characterization of a novel thermostable Mn(II)-dependent 2,3-dihydroxybiphenyl 1,2-dioxygenase from a polychlorinated biphenyl- and naphthalene-degrading Bacillus sp. JF8 (2003), J. Biol. Chem., 278, 21483-21492.
[Lee 2003] Lee, N.; Lee, J.M.; Min, K.H.; Kwon, D.Y. Purification and characterization of 2,3-dihydroxybiphenyl 1,2-dioxygenase from Comamonas sp. SMN4 (2003), J. Microbiol. Biotechnol., 13, 487-494.
[Larentis 2006] Larentis, A.L.; Almeida, R.V.; Roessle, S.C.; Cardoso, A.M.; Almeida, W.I.; Bisch, P.M.; Alves, T.L.; Martins, O.B. Expression and homology modeling of 2-aminobiphenyl-2,3-diol-1,2-dioxygenase from Pseudomonas stutzeri carbazole degradation pathway (2006), Cell Biochem. Biophys., 44, 530-538.
[Vezina 2007] Vezina, J.; Barriault, D.; Sylvestre, M. Family shuffling of soil DNA to change the regiospecificity of Burkholderia xenovorans LB400 biphenyl dioxygenase (2007), J. Bacteriol., 189, 779-788.
[Li 2009] Li, A.; Qu, Y.; Zhou, J.; Ma, F. Enzyme-substrate interaction and characterization of a 2,3-dihydroxybiphenyl 1,2-dioxygenase from Dyella ginsengisoli LA-4 (2009), FEMS Microbiol. Lett., 292, 231-239.
[Senda 2010] Senda, M.; Hatta, T.; Kimbara, K.; Senda, T. Crystallization and preliminary crystallographic analysis of manganese(II)-dependent 2,3-dihydroxybiphenyl 1,2-dioxygenase from Bacillus sp. JF8 (2010), Acta Crystallogr. Sect. F, 66, 282-285.
[Xiong 2011] Xiong, F.; Shuai, J.J.; Peng, R.H.; Tian, Y.S.; Zhao, W.; Yao, Q.H.; Xiong, A.S. Expression, purification and functional characterization of a recombinant 2,3-dihydroxybiphenyl-1,2-dioxygenase from Rhodococcus rhodochrous (2011), Mol. Biol. Rep., 38, 4303-4308.
[Iwata 2003] Iwata, K.; Nojiri, H.; Shimizu, K.; Yoshida, T.; Habe, H.; Omori, T. Expression, purification, and characterization of 2'-aminobiphenyl-2,3-diol 1,2-dioxygenase from carbazole-degrader Pseudomonas resinovorans strain CA10 (2003), Biosci. Biotechnol. Biochem., 67, 300-7.
[Qu 2013] Qu, Y.; Shi, S.; Ma, Q.; Kong, C.; Zhou, H.; Zhang, X.; Zhou, J. Multistep conversion of para-substituted phenols by phenol hydroxylase and 2,3-dihydroxybiphenyl 1,2-dioxygenase (2013), Appl. Biochem. Biotechnol., 169, 2064-2075.
[Bian 2012] Bian, L.; Shuai, J.J.; Xiong, F.; Peng, R.H.; Yao, Q.H.; Xiong, A.S. Expression, purification, and characterization of a 2,3-dihydroxybiphenyl-1,2-dioxygenase from Bacillus sp. JF8 in Escherichia coli (2012), Biochem. Biophys. Res. Commun., 419, 339-343.
[Zhang 2011] Zhang, Q.; Qu, Y.; Zhou, J.; Zhang, X.; Zhou, H.; Ma, Q.; Li, X. Optimization of 2,3-dihydroxybiphenyl 1,2-dioxygenase expression and its application for biosensor (2011), Biores. Technol., 102, 10553-10560.
[Shi 2014] Shi, S.; Ma, F.; Sun, T.; Li, A.; Zhou, J.; Qu, Y. Multistep conversion of cresols by phenol hydroxylase and 2,3-dihydroxy-biphenyl 1,2-dioxygenase (2014), Front. Environ. Sci. Eng., 8, 539-546 .
[Lee 2016] Lee, N.; Kwon, D.Y. Characteristics of a recombinant 2,3-dihydroxybiphenyl 1,2-dioxygenase from Comamonas sp. expressed in Escherichia coli (2016), Indian J. Microbiol., 56, 467-475 .
[Qu 2014] Qu, Y.; Kong, C.; Zhou, H.; Shen, E.; Wang, J.; Shen, W.; Zhang, X.; Zhang, Z.; Ma, Q.; Zhou, J. Catalytic properties of 2,3-dihydroxybiphenyl 1,2-dioxygenase from Dyella ginsengisoli LA-4 immobilized on mesoporous silica SBA-15 (2014), J. Mol. Catal. B, 99, 136-142 .
[Hassan 2017] Hassan, H.A.; Aly, A.A. Isolation and characterization of three novel catechol 2,3-dioxygenase from three novel haloalkaliphilic BTEX-degrading Pseudomonas strains (2017), Int. J. Biol. Macromol., 106, 1107 .
[Blanco-Moreno 2017] Blanco-Moreno, R.; Saez, L.P.; Luque-Almagro, V.M.; Roldan, M.D.; Moreno-Vivian, C. Isolation of bacterial strains able to degrade biphenyl, diphenyl ether and the heat transfer fluid used in thermo-solar plants (2017), New Biotechnol., 35, 35-41 .